A compound

Properties
Formula: C17H21NO
Exact mass: 255.1623
Mol weight: 255.35

Name of this compound: Diphenhydramine
KEGG compound C06960

Comment
Same as: D00300

Cross-references
CAS: 58-73-1
PubChem: 9174
PDB-CCD: 2PM[PDBj]
